Imam2013 - Metabolic network in Rhodobacter sphaeroides (iRsp1140) (BioModels MODEL1304240000): Citrate cycle (TCA cycle)
Organism: Cereibacter sphaeroides
7 reactions and 16 genes.

1. malate dehydrogenase (RXN0143)
   (S)-Malate + NAD <-> Oxaloacetate + NADH + H  (cytosol)
   Genes: RSP_0968

2. citrate synthase (RXN0146)
   Citrate + CoA + H <-> Acetyl-CoA + H2O + Oxaloacetate  (cytosol)
   Genes: RSP_1994

3. citrate lyase (RXN0144)
   Citrate -> Acetate + Oxaloacetate  (cytosol)
   Genes: RSP_1771 or RSP_0970

4. succinate dehydrogenase (RXN0145)
   Ubiquinone + Succinate <-> Ubiquinol + Fumarate  (cytosol)
   Genes: (RSP_3147 and RSP_3148 and RSP_3149 and RSP_3150) or (RSP_0974 and RSP_0975 and RSP_0976 and RSP_0979)

5. fumarate hydratase (RXN0148)
   (S)-Malate <-> Fumarate + H2O  (cytosol)
   Genes: RSP_2138

6. aconitate hydratase (RXN0147)
   Citrate <-> Isocitrate  (cytosol)
   Genes: RSP_1806

7. isocitrate dehydrogenase (RXN0142)
   Isocitrate + NADP <-> 2-Oxoglutarate + CO2 + NADPH  (cytosol)
   Genes: RSP_1559 or RSP_0446